Candidate Homo sapiens genes, from OCR of the figure and alias matching: HLA-E, CD48, MICA, CD28, C3, VAV1, RAC1, PAK1

Caption: Schematic representation showing that many NK activating receptors employ the same SFK-dependent PI3K → ERK2 pathway and phospholipase Cγ → JNK1 pathway to polarize the MTOC and cytolytic granules during NK cell cytotoxicity, independent of the proximal signaling modules.
Paper: Many NK cell receptors activate ERK2 and JNK1 to trigger microtubule organizing center and granule polarization and cytotoxicity. Xi Chen, et al. Proc Natl Acad Sci U S A. 2007 Apr 10;104(15):6329-6334. PMC1851054, F6
Pathway figure: SFK-dependent PI3K-ERK2 and phospholipase CG-JNK1 pathways
